Organism: Homo sapiens
Source: UniProt tissue, tissue

Members (4):
BCAM, CD47, DDR1, PTK6

Category: Epithelia